Relations of Homo sapiens AGPAT1 in HumanCyc, through Pathway Commons
These relations were computed from reaction records, so a cited paper may support only one of the underlying steps.

AGPAT1 catalyses a step that follows the step catalysed by AGK; ENPP2 [PMID 14998370].
AGPAT1 catalyses a step that precedes the step catalysed by AACS [PMID 838734, 7061490, 9212163, 9461603, 10843999, 12623130 and 11 more]; ABHD14B [PMID 838734, 31478652]; ACAA1 [PMID 838734, 6766863, 11330072]; ACAA2 [PMID 838734, 18371312]; ACAT1 [PMID 838734, 5725512, 17371050]; ACAT2 [PMID 838734, 15733928]; ACLY [PMID 838734, 1371749, 2295639, 9212163, 9461603, 15367102 and 15 more]; ACSBG1 [PMID 838734, 9212163, 9461603, 10954726, 12975357, 15367102 and 9 more]; ACSBG2 [PMID 838734, 9212163, 9461603, 10954726, 12975357, 15367102 and 11 more]; ACSF3 [PMID 838734, 21846720]; ACSL1 [PMID 838734, 1531127, 9212163, 9461603, 10548543, 15292367 and 11 more]; ACSL3 [PMID 838734, 1531127, 9212163, 9461603, 10548543, 11889465 and 15 more]; ACSL6 [PMID 838734, 9212163, 9461603, 10548543, 15367102, 15655248 and 10 more]; ACSM1 [PMID 838734, 10434065, 11470804]; ACSM3 [PMID 838734]; ACSM4 [PMID 838734]; ACSM5 [PMID 838734]; ACSM6 [PMID 838734]; ACSS1 [PMID 838734]; ACSS2 [PMID 838734, 9212163, 9461603, 10843999, 12623130, 15367102 and 8 more]; ACSS3 [PMID 838734]; ALDH1B1 [PMID 838734]; ALDH3A1 [PMID 838734, 6884990, 12810727]; ALDH3B1 [PMID 838734, 6884990, 12810727]; ALDH3B2 [PMID 838734, 6884990, 12810727].
AGPAT1 catalyses a step that precedes the step catalysed by ALDH6A1 [PMID 838734, 1527093, 10947204]; BCKDHA [PMID 838734, 2365818, 3718468, 9621512]; BCKDHB [PMID 838734, 2365818, 3718468, 9621512]; CPT1A [PMID 44, 838734, 3955080, 7551818, 7977144, 8214594 and 30 more]; CPT1B [PMID 44, 838734, 3955080, 7551818, 7977144, 8214594 and 30 more]; CPT1C [PMID 44, 838734, 3955080, 7551818, 7977144, 8214594 and 29 more]; CPT2 [PMID 44, 838734, 1528846, 3955080, 7551818, 7977144 and 30 more]; DBT [PMID 838734, 2365818, 3718468, 9621512]; DHTKD1 [PMID 838734, 23141293]; DLD [PMID 838734, 2365818, 3718468, 9621512]; HADHB [PMID 838734, 7639525]; SCP2 [PMID 838734, 10706581]; SLC27A2 [PMID 838734, 9212163, 9461603, 10198260, 10479480, 10749848 and 17 more]; SLC27A4 [PMID 9, 2009, 838734, 10518211, 12856180, 15653672 and 5 more]; SLC27A5 [PMID 838734, 9212163, 9461603, 10479480, 10749848, 11980911 and 13 more].